Curated chemical-gene interactions, Comparative Toxicogenomics Database
Organism: Homo sapiens

The compound metabolite affects the activity of protein:
- TP53 (PMID 35435491)

Compound: dimetilan (MeSH C005951)
